Protoporphyrin-IX biosynthesis in Ehrlichia sennetsu (strain ATCC VR-367 / Miyayama) (Neorickettsia sennetsu)

Class: Porphyrin-containing compound metabolism

Sub-pathway: coproporphyrinogen-III from 5-aminolevulinate
Step 4 of 4: Uroporphyrinogen decarboxylase, gene hemE (NSE_0968), UniProt Q2GCG4, EC 4.1.1.37
  uroporphyrinogen III + 4 H(+) = coproporphyrinogen III + 4 CO2 [RHEA:19865]
  Location: Cytoplasm
  Evidence for the pathway: by sequence model
